Candidate Homo sapiens genes, from OCR of the figure and alias matching: NRAS, RHOA, RAC1, RHO, SRF, ATF2, ELK1

Caption: Schematic diagrams of the downregulated and activated status of the downstream members of the Ras-mediated signaling pathways in the transfectants compared to those of the parental HT1080 and MCH603c8 cells. The down and up arrows indicate downregulation and activation of kinase activity, respectively, of those proteins that has occurred as a consequence of expression of transfected DN (HT1080-Raf DN, HT1080-MEK DN, and HT1080-Rac DN) and activated (MCH603c8-Rafact, MCH603c8-MEKact, and MCH603c8-Racact) mutants, respectively. The horizontal and diagonal arrows indicate probable cross talk between the Raf and Rac1 pathways. The positive or negative cross talk may be direct or indirect. Also, the specific level at which the cross talk takes place is not clear in every case.
Paper: Dissection of Ras-Dependent Signaling Pathways Controlling Aggressive Tumor Growth of Human Fibrosarcoma Cells: Evidence for a Potential Novel Pathway. Swati Gupta, et al. Mol Cell Biol. 2000 Dec;20(24):9294-9306. PMC102186, F9
Pathway figure: Ras-mediated signaling pathways
